Diseases associated with surfactant metabolism

Organism: Homo sapiens
Source: Reactome R-HSA-5687613

Part of: Diseases of metabolism
Child pathways:
- Defective pro-SFTPB causes SMDP1 and RDS
- Defective SFTPA2 causes IPF
- Defective pro-SFTPC causes SMDP2 and RDS
- Defective ABCA3 causes SMDP3
- Defective CSF2RA causes SMDP4
- Defective CSF2RB causes SMDP5
- Defective SLC34A2 causes PALM

The reactions annotated here describe genetic defects in genes regulating surfactant homeostasis which are associated with severe acute and chronic lung diseases in newborns and older infants (Whitsett et al. 2015).
Evidence (PubMed): 25621661

Members (sub-pathways included) (10): ABCA3, CSF2RA, CSF2RB, SFTA3, SFTPA1, SFTPA2, SFTPB, SFTPC, SFTPD, SLC34A2